MNXR148096: 1-O-sinapoyl-beta-D-glucose:(S)-malate O-sinapoyltransferase

Reaction: 1-O-(trans-sinapoyl)-beta-D-glucose + (S)-malate + 2 H(+) = D-glucose + 2-O-sinapoyl malate
Mass and charge balanced.
Compounds:
- 1-O-(trans-sinapoyl)-beta-D-glucose (MNXM1106720; chebi:16546), C17H22O10, charge 0, SMILES COC1=CC(/C=C/C(=O)O[C@@H]2O[C@H](CO)[C@@H](O)[C@H](O)[C@H]2O)=CC(OC)=C1O
- (S)-malate (MNXM1107192; chebi:15589), C4H4O5, charge -2, SMILES O=C([O-])C[C@H](O)C(=O)[O-]
- H(+) (MNXM1; mnx:PROTON), H, charge 1, SMILES [H+]
- D-glucose (MNXM1364061; chebi:4167), C6H12O6, charge 0, SMILES OC[C@H]1OC(O)[C@H](O)[C@@H](O)[C@@H]1O
- 2-O-sinapoyl malate (MNXM736964; chebi:139533), C15H16O9, charge 0, SMILES COC1=CC(/C=C/C(=O)O[C@@H](CC(=O)O)C(=O)O)=CC(OC)=C1O
EC numbers: 2.3.1.92 (sinapoylglucose--malate O-sinapoyltransferase)

The same reaction in each source database:
- KEGG R03323 (1-O-sinapoyl-beta-D-glucose:(S)-malate O-sinapoyltransferase): 1-O-Sinapoyl-beta-D-glucose + (S)-Malate <=> D-Glucose + Sinapoyl malate
